Reaction: H+ + NADPH + Chloral hydrate <-> Unknown + NADP+ (SABIO-RK)

Rattus norvegicus: trans-1,2-dihydrobenzene-1,2-diol dehydrogenase (EC 1.3.1.20). Source: Identity of dihydrodiol dehydrogenase and 3 alpha-hydroxysteroid dehydrogenase in rat but not in rabbit liver cytosol (PMID 6202552).
  - Chloral hydrate + H+ + NADPH => Unknown + NADP+; tissue liver; rate law Michaelis-Menten; pH 7, 37 °C; concentration(NADPH) 0.0002 M, kcat 2.7 s^-1, Km(Chloral hydrate) 0.018 M